MNXR158256: HMR 0194

Reaction: H(+) (MNXM1) [side 1] + tridecanoic acid (MNXM22174) [side 2] + ADP (MNXM40333) [side 1] + phosphate (MNXM9) [side 1] = tridecanoic acid (MNXM22174) [side 1] + ATP (MNXM3) [side 1] + H2O (WATER) [side 1]
Mass and charge balanced. Transport between compartments.
Compounds:
- H(+) (MNXM1; mnx:PROTON), H, charge 1, SMILES [H+]
- tridecanoic acid (MNXM22174; chebi:45919), C13H26O2, charge 0, SMILES CCCCCCCCCCCCC(=O)O
- ADP (MNXM40333; chebi:456216), C10H12N5O10P2, charge -3, SMILES NC1=NC=NC2=C1N=CN2[C@@H]1O[C@H](COP(=O)([O-])OP(=O)([O-])[O-])[C@@H](O)[C@H]1O
- phosphate (MNXM9; chebi:43474), HO4P, charge -2, SMILES [H]OP(=O)([O-])[O-]
- ATP (MNXM3; chebi:30616), C10H12N5O13P3, charge -4, SMILES NC1=NC=NC2=C1N=CN2[C@@H]1O[C@H](COP(=O)([O-])OP(=O)([O-])OP(=O)([O-])[O-])[C@@H](O)[C@H]1O
- H2O (WATER; mnx:WATER), H2O, charge 0, SMILES [H]O[H]

The same reaction in each source database:
- BiGG HMR_0194 (HMR 0194): ADP C10H12N5O10P2 [cytosol] + H+ [cytosol] + Phosphate [cytosol] + Tridecanoic Acid [extracellular] = ATP C10H12N5O13P3 [cytosol] + H2O H2O [cytosol] + Tridecanoic Acid [cytosol]
- VMH HMR_0194: Water [cytosol] + ATP [cytosol] + Tridecanoic acid [cytosol] => h [cytosol] + ADP [cytosol] + hydrogenphosphate [cytosol] + Tridecanoic acid [extracellular]
